D-Alanine metabolism in Acetobacter tropicalis
Subsystem of Ankrah2021 - Genome scale metabolic model of Drosophila gut microbe Acetobacter tropicalis (BioModels MODEL2002040004), a genome-scale metabolic model of Acetobacter tropicalis. It holds 1 reaction and 1 gene.

- 2-Oxoglutarate + D-Alanine ⇌ D-Glutamate + Pyruvate in the cytoplasm. D-alanine transaminase (EC 2.6.1.21), encoded by AtDm6_2772.